Caption: A schematic diagram summarising the main cation pathways involved in solute loss from red cells in patients with sickle cell disease (SCD). In deoxygenated red cells (right), HbS polymerises causing morphological sickling and activation of (i) Psickle, a deoxygenation-induced cation conductance. Its main effect is to allow entry of Ca2 + which activates a second transport pathway, (ii) the Ca2 +-activated K+ channel or Gardos channel, which mediates conductive K+ loss at high rates. In oxygenated red cells (left), Psickle and the Gardos channel are inactive. A third transport pathway, (iii) the KCl cotransporter (KCC) mediates obligatorily coupled efflux of K+ and Cl−. It is present at higher activities in HbS-containing red cells, compared to those from normal (HbAA) individuals. Activity is further enhanced by low pH, swelling and urea. KCC may remain active in deoxygenated sickle cells, with Mg2 + loss via Psickle, further increasing its activity. The relative importance of these pathways in red cells from HbSC and HbSS patients appears to differ which may be important in pathogenesis.
Paper: Cation Homeostasis in Red Cells From Patients With Sickle Cell Disease Heterologous for HbS and HbC (HbSC Genotype). A. Hannemann, et al. EBioMedicine. 2015 Nov;2(11):1669-1676. PMC4740305, F1
Pathway figure: A schematic diagram summarising the main cation pathways involved in solute loss from red cells in patients with sickle cell disease (SCD)
